Organism: Pseudomonas aeruginosa PAO1
Source: PAMDB

Reactions of these enzymes among the pathway's metabolites:
1. agmatine + H2O => ammonium + N-carbamoylputrescine; enzyme: agmatine deiminase agmatine iminohydrolase (aguA)
2. N-carbamoylputrescine + 2 H+ + H2O => putrescine + CO2 + ammonium; enzyme: N-carbamoylputrescine amidohydrolase N-carbamoylputrescine amidase (aguB)

Proteins:
Spermidine synthase (speE, PA1687); S-adenosylmethionine decarboxylase proenzyme (speD, PA0654); Ornithine decarboxylase, constitutive (speC, PA4519); Biosynthetic arginine decarboxylase (speA, PA4839); agmatine deiminase agmatine iminohydrolase (aguA, PA0292); N-carbamoylputrescine amidohydrolase N-carbamoylputrescine amidase (aguB, PA0293)

Metabolites:
spermine; H2O; ammonium; N-carbamoylputrescine; L-arginine; agmatine; L-ornithine; S-adenosyl-L-methionine; CO2; S-adenosyl+3-(methylthio)propylamine; putrescine; H+; spermidine; S-methyl-5%27-thioadenosine

Pathway: superpathway of polyamine biosynthesis II (POLYAMINSYN3-PWY)